MNXR176491: RXN-12742.c

Reaction: a reduced two electron carrier (MNXM36) + 3beta-hydroxyandrost-5-en-17-one (MNXM731293) = androsterone (MNXM730462) + Acceptor (MNXM8975)
Not balanced or not checked.
EC numbers: 1.3.99.5 (3-oxo-5alpha-steroid 4-dehydrogenase (acceptor))

The same reaction in each source database:
- ModelSEED rxn23145 (RXN-12742.c): Androsterone + Acceptor = DHA + Donor-H2
